Possible Homo sapiens genes, matched automatically to the figure's text: CBS, FZD7, SLC7A11, GPX4, SLC3A2, ACSL4, EGFR, MTOR, GALNT14, SKP2
Possible Mus musculus genes, matched automatically to the figure's text: Cbs, Fzd7, Slc7a11, Gpx4, Slc3a2, Acsl4, Egfr, Mtor, Galnt14, Skp2

Caption: Mechanisms of ferroptosis in ovarian cancer. NRF2 upregulates CBS expression but causes ferroptosis after RNAi knockdown. Overexpression of FZD7 can activate the oncogenic factor P63, upregulate GPX4, and avoid undergoing ferroptosis. SPIO could also induce ferroptosis by attenuated autophagy. Sodium molybdate induced the elevation of LIP. The inhibition or deletion of SCD1 gene could induce ferroptosis. GALNT14 inhibits the EGFR/mTOR pathway, thereby downregulating ferroptosis. TAZ regulates the level of ANGPTL4 to manage the activity of NOX2, and finally leads to ferroptosis. YAP promotes ferroptosis by regulating SKP2.
Paper: Current progress of ferroptosis study in ovarian cancer. Zhuomin Tan, et al. Front Mol Biosci. 2022;9:966007. PMC9458863, F3
Pathway figure: Current progress of ferroptosis study in ovarian cancer
